Different levels of HDAC-mediated control in the p53 pathway
Histone deacetylase inhibition and the regulation of cell growth with particular reference to liver pathobiology. Fraczek Joanna, et al. J Cell Mol Med. 2009 Sep;13(9b):2990-3005. PMC4516460, Figure 2

Different levels of HDAC-mediated control in the p53 pathway. In unstressed cells, HDACs may facilitate p53 turnover by removal of acetyl groups from lysines in p53. Those amino acids become ‘visible’ to ubiquitin ligases that are now able to attach ubiquitin particles destining p53 protein to proteosomal degradation. In stressed cells, p53 becomes acetylated, increasing its half-life and leading to accumulation of p53 protein in the cell. The nature of stress stimuli determines the acetylation site and subsequently the type of p53-controled transcriptional response. Although some genes are induced, others are repressed via HDAC-mediated histone deacetylation in the region of corresponding promoters.

Automatic matches of the figure's words to Mus musculus gene names (unchecked): Myc, Cdk1, Hdac1, ac
